Pathway figure: Simplified representation of mechanisms of DDR and DNA repair
Paper: Peptide Hormone Regulation of DNA Damage Responses. Vera Chesnokova, et al. Endocr Rev. 2020 Aug;41(4):519-537. PMC7279704, Figure 1
Automatic matches of the figure's words to Homo sapiens gene names (unchecked): IGF1, SSB, ATR, CPD, OGG1, XPC, ERCC3, ERCC4, XRCC5, RAD51, PALB2, BRCA1, BRCA2, TERT

Caption: Simplified representation of mechanisms of DDR and DNA repair. Shown are types of DNA damage and repair known to be affected by GH, IGF1, and αMSH (see -). (A) Replication stress, oxidative damage, UV irradiation, chemotherapy, and radiation therapy lead to different types of DNA damage, including double-strand breaks (DSBs) that can lead to chromosomal aberration if left unrepaired. (B) DDR is facilitated by activation of phosphatidylinositol 3-kinase-related kinase family members ATM and ATR, DNA-PKcs, and PARP family members, which phosphorylate the tumor suppressor p53 and checkpoint kinases Chk1 and Chk2 to block cell-cycle progression and slow propagation of damaged cells. Activation of the DDR pathway promotes activation of DNA repair mechanisms driven by specific kinases, which enables restored cell-cycle progression following DNA repair. Abbreviations: ATM, ataxia-telangiectasia-mutated; ATR, ataxia telangiectasia and Rad3-related; BER, base excision repair; BRCA, breast cancer; CPD, cyclobutane pyrimidine dimers; DNA-PKcs, DNA-dependent protein kinase, catalytic subunit; DSB, double-strand break; HR, homologous recombination; NER, nucleotide excision repair; NHEJ, nonhomologous end joining; OGG1, 8-oxoguanin-DNA glycosilase; 8-OHdG, 8-hydroxy-2’-deoxyguanosine; p53BP1, p53 binding protein-1; PARP, poly(ADP-ribose) polymerase; SSB, single-strand break; TERT, telomerase reverse transcriptase.
